EC 2.4.1.B34: 4,6-alpha-glucanotransferase (BRENDA) (part 1 of 2)
Reaction: The enzyme uses maltooligosaccharides as donor and acceptor substrates. It cleaves alpha1->4 glucosidic bonds and synthesizes 1->6 and 1->4 glucosidic linkages.
Synonyms: Achr_35950, Exig_2648, GflML4, GTFB protein, GtfD, GtfW, Lreu_1346

Kralj, S.; Grijpstra, P.; van Leeuwen, S.S.; Leemhuis, H.; Dobruchowska, J.M.; van der Kaaij, R.M.; Malik, A.; Oetari, A.; Kamerling, J.P.; Dijkhuizen, L. 4,6-alpha-Glucanotransferase, a novel enzyme that structurally and functionally provides an evolutionary link between glycoside hydrolase enzyme families 13 and 70 (2011), Appl. Environ. Microbiol., 77, 8154-8163.
Organisms: Limosilactobacillus reuteri, Limosilactobacillus reuteri DSM 20016
Protein: BJI45_02290 (Q5SBM0) [Limosilactobacillus reuteri]
Substrates and products: amylose + maltose -> maltotriose + panose (the enzyme synthesizes larger saccharides with alpha1->4 and alpha1->6 glucosidic linkages; product: panose i.e. Glc-alpha-(1->6)-maltose) [Limosilactobacillus reuteri, Limosilactobacillus reuteri DSM 20016]; Maltoheptaose -> ? (the enzyme synthesize oligosaccharides up to a degree of polymerization of at least 14. The enzyme introduces 1->6 glucosidic linkages (18%) into the final mixture of products) [Limosilactobacillus reuteri, Limosilactobacillus reuteri DSM 20016]; maltoheptaose + H2O -> ? [Limosilactobacillus reuteri]; maltohexaose + H2O -> D-glucose + maltopentaose (product: first clear reaction products accumulating after 1 h, longer incubation leads to 4-substituted, 6-substituted, and terminal glucose residues at a molar ratio of 63, 17, and 20%) [Limosilactobacillus reuteri]; maltooligosaccharide -> ? (the enzyme uses maltooligosaccharides as donor and acceptor substrates. The enzyme disproportionates (cleaves 1->4 and synthesizes 1->6 and 1->4 glucosidic linkages) and 1->6 polymerizes maltotetraose and larger maltooligosaccharide substrates. Only linear products are made and that with increasing degrees of polymerization, more 1->6 glucosidic linkages are introduced into the final products) [Limosilactobacillus reuteri, Limosilactobacillus reuteri DSM 20016]; maltopentaose + H2O -> D-glucose + maltotetraose (product: first clear reaction products accumulating after 1 h, longer incubation leads to 4-substituted, 6-substituted, and terminal glucose residues at a molar ratio of 63, 17, and 20%) [Limosilactobacillus reuteri]; Maltotetraose -> ? [Limosilactobacillus reuteri]; the enzyme is unable to use sucrose as a donor substrate and is inactive with the sucrose analogs turanose and palatinose, with raffinose, with the DP5 and DP6 isomaltooligosaccharides and with panose [Limosilactobacillus reuteri, Limosilactobacillus reuteri DSM 20016]; enzyme is a alpha-glucanotransferase enzyme with disproportionating (cleaving alpha1->4 and synthesizing alpha1->6 and alpha1->4 glycosidic linkages) and alpha1->6 polymerizing types of activity on maltotetraose and larger maltooligosaccharide substrates. Only linear products are made and with increasing degrees of polymerization, more alpha1->6 glycosidic linkages are introduced into the final products, ranging from 18% in the incubation mixture to 33% in an enriched fraction. In view of its primary structure, GTFB is a member of the glycoside hydrolase 70 family. The GTFB enzyme reaction and product specificities, however, resemble those of the GH13 alpha-amylase type of enzymes [Limosilactobacillus reuteri]; no substrates: maltose, maltotriose, sucrose, turanose and palatinose, raffinose, panose, DP5 and DP6 isomaltooligosaccharides [Limosilactobacillus reuteri]
Variants: D1015N (mutant enzyme shows no activity on maltooligosaccharides (maltose to maltoheptaose)) [Limosilactobacillus reuteri]; D1015N (mutation in putative nucleophile, mutant shows no activity on maltooligosaccharides) [Limosilactobacillus reuteri]
pH optimum: 4-5 (substrate: maltotetraose) [Limosilactobacillus reuteri]; 4.7 [Limosilactobacillus reuteri]; 4.7 (assay at) [Limosilactobacillus reuteri]
Temperature optimum: 30-37 °C (substrate: maltotetraose) [Limosilactobacillus reuteri]; 37 °C [Limosilactobacillus reuteri]; 37 °C (assay at) [Limosilactobacillus reuteri]
Cloning: expression in Esdcherichia coli [Limosilactobacillus reuteri]
Names used: GTFB protein [Limosilactobacillus reuteri]

Bai, Y.; van der Kaaij, R.M.; Leemhuis, H.; Pijning, T.; van Leeuwen, S.S.; Jin, Z.; Dijkhuizen, L. Biochemical characterization of the Lactobacillus reuteri glycoside hydrolase family 70 GTFB type of 4,6-alpha-glucanotransferase enzymes that synthesize soluble dietary starch fibers (2015), Appl. Environ. Microbiol., 81, 7223-7232.
Organisms: Limosilactobacillus reuteri
Protein: BJI45_02290 (Q5SBM0)
Substrates and products: amylose V + H2O -> ? (product: both hydrolysis and transferase activities occur. Besides the presence of alpha1->4 linkages, alpha1->6 linkages are newly formed. In the product mixture derived from amylose V, the alpha1->6/alpha1->4 linkage ratio increases up to 90:10. In the product mixture, free glucose, 4-substituted reducing glucose residues [-(1->4)-alpha-D-Glc], and a small amount of reducing-end glucose residues which are 6 substituted are detected); maltodextrin + H2O -> ? (i.e. short-chain alpha1->4-linked maltodextrins)
Metals and ions: Ca2+ (1 mM, hydrolysis reaction increases to 111%, transfer reaction to 422% of initial value, respectively); EDTA (1 mM, 25% inhibition of hydrolysis reaction, transfer reaction increases to 388%); Fe2+ (1 mM, 50% inhibition of hydrolysis reaction, transfer reaction increases to 175%); K+ (1 mM, 14% inhibition of hydrolysis reaction, transfer reaction to 435% of initial value, respectively); Mg2+ (1 mM, 6% inhibition of hydrolysis reaction, transfer reaction increases to 378% of initial value, respectively); Mn2+ (1 mM, hydrolysis reaction increases to 125%, transfer reaction to 425% of initial value, respectively); Na+ (1 mM, hydrolysis reaction increases to 118%, transfer reaction to 404% of initial value, respectively)
Inhibitors (-): Cu2+ (1 mM, 49% inhibition of hydrolysis reaction, complete inhibition of transfer reaction); EDTA (1 mM, 25% inhibition of hydrolysis reaction, transfer reaction increases to 388%); Fe2+ (1 mM, 50% inhibition of hydrolysis reaction, transfer reaction increases to 175%); Fe3+ (1 mM, 65% inhibition of hydrolysis reaction, 15% inhibition of transfer reaction); K+ (1 mM, 14% inhibition of hydrolysis reaction, transfer reaction to 435% of initial value, respectively); Mg2+ (1 mM, 6% inhibition of hydrolysis reaction, transfer reaction increases to 378% of initial value, respectively)
KM: for amylose V (Km value for hydrolysis reaction 0.5 g/l, for transfer reaction 0.69 g/l, pH 5.0, 55°C)
kcat: 9.06 s-1 for amylose V (hydrolysis reaction, pH 5.0, 55°C); 36.22 s-1 for amylose V (transfer reaction, pH 5.0, 55°C)
kcat/KM: for amylose V (Km/kcat value for hydrolysis reaction 18.5 l per s and g, for transfer reaction 53.0 l/s and g, pH 5.0, 55°C)
Variants: removal of the variable N-terminal region of the GTFB enzyme (yielding construct GTFB734-1619) results in increased expression of soluble and active enzyme in Escherichia coli
pH optimum: 5 (both hydrolysis and transfer reactions)
Temperature optimum: 55 °C (both hydrolysis and transfer reactions)
Thermal stability: 40 °C (stable for more than 2 h); 55 °C (half-life below 10 min)
Cloning: expression in Escherichia coli

Gangoiti, J.; Pijning, T.; Dijkhuizen, L. The Exiguobacterium sibiricum 255-15 GtfC enzyme represents a novel glycoside hydrolase 70 subfamily of 4,6-alpha-glucanotransferase enzymes (2016), Appl. Environ. Microbiol., 82, 756-766.
Organisms: Exiguobacterium sibiricum, Exiguobacterium sibiricum DSM 17290
Protein: Exig_2648 (B1YMN6) (enzyme GtfC differs in the domain order from dextransucrase and GtfB enzymes, and it completely lacks domain V) [Exiguobacterium sibiricum, Exiguobacterium sibiricum DSM 17290]
Substrates and products: amylose V -> ? [Exiguobacterium sibiricum, Exiguobacterium sibiricum DSM 17290]; maltoheptaose + H2O -> D-glucose + maltotriose + maltohexaose (product: first clear products of the reaction) [Exiguobacterium sibiricum]; Maltohexaose -> ? [Exiguobacterium sibiricum, Exiguobacterium sibiricum DSM 17290]; maltopentaose -> ? [Exiguobacterium sibiricum, Exiguobacterium sibiricum DSM 17290]; Maltotetraose -> ? [Exiguobacterium sibiricum, Exiguobacterium sibiricum DSM 17290]; GtfC acts on maltooligosaccharides and amylose-V yielding linear gluco-oligomers also containing, besides alpha1->4, alpha1->6 glycosidic linkages. In the product mixture, free glucose units, 4-substituted reducing-end glucose residues and trace amounts of 6-substituted reducing-end glucose residues are present. The higher the degree of polymerization of the substrate, the higher the percentages of alpha1->6 glycosidic linkages introduced into the product. No substrates: maltose, maltotriose, sucrose, nigerose, isomaltooliogosaccharides, panose, reuteran [Exiguobacterium sibiricum, Exiguobacterium sibiricum DSM 17290]
Activators (+): Ca2+ (1 mM, slight activation) [Exiguobacterium sibiricum]
Specific activity: 2.2 µmol/min/mg (40°C, pH 6.0) [Exiguobacterium sibiricum]
Subunits: x * 99000, calculated [Exiguobacterium sibiricum]
Molecular weight: 99000 Da (x * 99000, calculated) [Exiguobacterium sibiricum]
pH optimum: 6 [Exiguobacterium sibiricum]
pH range: 4-7.5 (more than 50% of maximum activity) [Exiguobacterium sibiricum]
Temperature optimum: 45 °C [Exiguobacterium sibiricum]
Temperature range: 30 °C (30% of maximum activity) [Exiguobacterium sibiricum]; 55 °C (drastic decrease above) [Exiguobacterium sibiricum]
Cloning: expression in Escherichia coli [Exiguobacterium sibiricum]
Names used: Exig_2648 [Exiguobacterium sibiricum]

Leemhuis, H.; Dijkman, W.; Dobruchowska, J.; Pijning, T.; Grijpstra, P.; Kralj, S.; Kamerling, J.; Dijkhuizen, L. 4,6-alpha-Glucanotransferase activity occurs more widespread in Lactobacillus strains and constitutes a separate GH70 subfamily (2013), Appl. Microbiol. Biotechnol., 97, 181-193.
Organisms: Limosilactobacillus reuteri, Limosilactobacillus reuteri DSM 20016, Limosilactobacillus reuteri ML1
Protein: Lreu_1346 (A5VL73), Q5SBN1 [Limosilactobacillus reuteri]; Lreu_1346 (A5VL73) [Limosilactobacillus reuteri DSM 20016]; Q5SBN1 [Limosilactobacillus reuteri ML1]
Substrates and products: Maltoheptaose -> ? [Limosilactobacillus reuteri, Limosilactobacillus reuteri ML1, Limosilactobacillus reuteri DSM 20016]; Maltohexaose -> ? [Limosilactobacillus reuteri, Limosilactobacillus reuteri ML1, Limosilactobacillus reuteri DSM 20016]; maltopentaose -> ? [Limosilactobacillus reuteri, Limosilactobacillus reuteri ML1, Limosilactobacillus reuteri DSM 20016]; maltose -> ? [Limosilactobacillus reuteri]; maltotetraose + H2O -> D-glucose + maltotetraose (product: first clear products of the reaction. The enzyme is rather hydrolytic at the start of the reaction. When reaction products start to accumulate, transglycosylation becomes more efficient) [Limosilactobacillus reuteri, Limosilactobacillus reuteri ML1]; maltotriose -> ? [Limosilactobacillus reuteri, Limosilactobacillus reuteri DSM 20016]; enzyme cleaves alpha1->4 glycosidic linkages and adds the released glucose moieties one by one to the non-reducing end of growing linear alpha-glucan chains via alpha1->6 glycosidic linkages (alpha1->4 to alpha1->6 transfer activity). It converts pure maltooligosaccharide substrates into linear alpha-glucan product mixtures with about 50% alpha1->6 glycosidic bonds (isomalto/maltooligosaccharides). Largest products synthesized from maltoheptaose have a degree of polymerizatition bleow 50 [Limosilactobacillus reuteri, Limosilactobacillus reuteri ML1, Limosilactobacillus reuteri DSM 20016]
KM: 150 mM for maltose (relaese of glucose, pH 4.7, 37°C) [Limosilactobacillus reuteri]
kcat: 37 s-1 for maltose (relaese of glucose, pH 4.7, 37°C) [Limosilactobacillus reuteri]
Subunits: x * 154000, calculated [Limosilactobacillus reuteri]
Molecular weight: 154000 Da (x * 154000, calculated) [Limosilactobacillus reuteri]
pH optimum: 4.5 [Limosilactobacillus reuteri]; 4.7 (assay at) [Limosilactobacillus reuteri]
Temperature optimum: 37 °C (assay at) [Limosilactobacillus reuteri]; 40-45 °C [Limosilactobacillus reuteri]
Cloning: expression of N-terminally truncated variant, in Escherichia coli [Limosilactobacillus reuteri]
Names used: GflML4 [Limosilactobacillus reuteri]; GtfW [Limosilactobacillus reuteri]; Lreu_1346 [Limosilactobacillus reuteri]

Gangoiti, J.; van Leeuwen, S.S.; Vafiadi, C.; Dijkhuizen, L. The Gram-negative bacterium Azotobacter chroococcum NCIMB 8003 employs a new glycoside hydrolase family 70 4,6-alpha-glucanotransferase enzyme (GtfD) to synthesize a reuteran like polymer from maltodextrins and starch (2016), Biochim. Biophys. Acta, 1860, 1224-1236.
Organisms: Azotobacter chroococcum, Azotobacter chroococcum NCIMB 8003
Protein: A0A0C4WTK3 [Azotobacter chroococcum, Azotobacter chroococcum NCIMB 8003]
Substrates and products: amylose V -> ? (product: GtfB produces a high molecular mass polymer with a molecular mass about 80 times greater than that of the starting amylose V) [Azotobacter chroococcum]; amylose V + maltose -> maltotriose + maltotetraose + ? [Azotobacter chroococcum]; Maltoheptaose -> ? [Azotobacter chroococcum, Azotobacter chroococcum NCIMB 8003]; Maltohexaose -> ? [Azotobacter chroococcum, Azotobacter chroococcum NCIMB 8003]; maltopentaose -> ? [Azotobacter chroococcum]; maltose -> ? [Azotobacter chroococcum]; Maltotetraose -> ? [Azotobacter chroococcum, Azotobacter chroococcum NCIMB 8003]; maltotriose -> ? [Azotobacter chroococcum]; GtfD shows clear hydrolase/transglycosylase activity with malto-oligosaccharides with degree of polymerzation of 3 to 7 and forms a range of shorter and longer oligosaccharides. The enzyme is unable to synthesize consecutive alpha1->6 glucosidic bonds. Instead, it forms a high molecular mass and branched alpha-glucan with alternating alpha1->4 and alpha1->6 linkages from amylose/starch [Azotobacter chroococcum, Azotobacter chroococcum NCIMB 8003]; inactive on sucrose, panose, nigerose, beta-cyclodextrins, and isomalto-oligosaccharides with degree of polymerzation of 2, 3, and 5 [Azotobacter chroococcum, Azotobacter chroococcum NCIMB 8003]; potato starch -> ? [Azotobacter chroococcum]
Specific activity: 6.6 µmol/min/mg (pH 6.5, 50°C) [Azotobacter chroococcum]
Subunits: x * 90000, SDS-PAGE, x * 86400, calculated [Azotobacter chroococcum]
Molecular weight: 86400 Da (x * 90000, SDS-PAGE, x * 86400, calculated) [Azotobacter chroococcum]; 90000 Da (x * 90000, SDS-PAGE, x * 86400, calculated) [Azotobacter chroococcum]
pH optimum: 6.5 [Azotobacter chroococcum]
pH range: 5.5-7 (more than 70% of maximum activity) [Azotobacter chroococcum]
Temperature optimum: 60 °C [Azotobacter chroococcum]
Thermal stability: 60 °C (stable for at least 10 min) [Azotobacter chroococcum]
Names used: Achr_35950 [Azotobacter chroococcum]; GtfD [Azotobacter chroococcum]

Meng, X.; Gangoiti, J.; Bai, Y.; Pijning, T.; Van Leeuwen, S.S.; Dijkhuizen, L. Structure-function relationships of family GH70 glucansucrase and 4,6-alpha-glucanotransferase enzymes, and their evolutionary relationships with family GH13 enzymes (2016), Cell. Mol. Life Sci., 73, 2681-2706 .
Organisms: Bacillus sp. (in: Bacteria), Exiguobacterium sibiricum, Exiguobacterium sibiricum 255-15, Exiguobacterium sp., Lactobacillus sp., Limosilactobacillus reuteri, Limosilactobacillus reuteri 121, Limosilactobacillus reuteri DSM 20016, Limosilactobacillus reuteri ML1, Pediococcus sp.
Substrates and products: GTFB predominantly cleaves an alpha(1->4) glycosidic linkage from the non-reducing end of the donor substrate [alpha(1->4)-glucan] and transfers the cleaved glucosyl unit to the non-reducing end of another alpha(1->4)-glucan acceptor substrate, forming mainly alpha(1->6) linkages. Products formed with an alpha(1->6) linkage at the non-reducing end become better acceptor substrates and are further elongated in a linear manner with alpha(1-> 6) linked glucosyl units. This results in the formation of isomalto/malto-oligosaccharide and polysaccharide mixtures with increasing percentages of alpha(1->6) linkages. Linkage specificity of GTFB-like 4,6-alpha-GTs, overview [Pediococcus sp.]; GTFB predominantly cleaves an alpha(1->4) glycosidic linkage from the non-reducing end of the donor substrate [alpha(1->4)-glucan] and transfers the cleaved glucosyl unit to the non-reducing end of another alpha(1->4)-glucan acceptor substrate, forming mainly alpha(1->6) linkages. Products formed with an alpha(1->6) linkage at the non-reducing end become better acceptor substrates and are further elongated in a linear manner with alpha(1->6) linked glucosyl units. This results in the formation of isomalto/malto-oligosaccharide and polysaccharide mixtures with increasing percentages of alpha(1->6) linkages. Linkage specificity of GTFB-like 4,6-alpha-GTs, overview [Lactobacillus sp., Limosilactobacillus reuteri, Limosilactobacillus reuteri ML1, Limosilactobacillus reuteri DSM 20016, Limosilactobacillus reuteri 121]; similar to the GTFBlike 4,6-alpha-GTs, GTFC catalyzes cleavage of alpha(1->4) glycosidic linkages and synthesis of consecutive alpha(1->6) linkages. GTFC differs from GTFB in converting amylose/starch substrates into isomalto-/malto-oligosaccharides (IMMO), instead of the (modified) polymers (IMMP) synthesized by GTFB [Bacillus sp. (in: Bacteria), Exiguobacterium sibiricum, Exiguobacterium sp., Exiguobacterium sibiricum 255-15]
Function: evolution (structure-function relationships of family GH70 glucansucrase and 4,6-alpha-glucanotransferase enzymes, and their evolutionary relationships with family GH13 enzymes, phylogenetic analysis, detailed overview. GH70 subfamilies (GTFB- and GTFC-like) are identified as 4,6-alpha-glucanotransferases (4,6-alpha-GTs) that represent evolutionary intermediates between the family GH13 and classical GH70 enzymes. These enzymes are not active on sucrose, instead, they use alpha(1->4) glucans (i.e. malto-oligosaccharides and starch) as substrates to synthesize other alpha-glucans by introducing linear chains of alpha(1->6) linkages. 4,6-alpha-Glucanotransferases, structure comparisons) [Bacillus sp. (in: Bacteria), Exiguobacterium sp.]; evolution (structure-function relationships of family GH70 glucansucrase and 4,6-alpha-glucanotransferase enzymes, and their evolutionary relationships with family GH13 enzymes, phylogenetic analysis, detailed overview. GH70 subfamilies (GTFB- and GTFC-like) are identified as 4,6-alpha-glucanotransferases (4,6-alpha-GTs) that represent evolutionary intermediates between the family GH13 and classical GH70 enzymes. These enzymes are not active on sucrose, instead, they use alpha(1->4) glucans (i.e. malto-oligosaccharides and starch) as substrates to synthesize other alpha-glucans by introducing linear chains of alpha(1->6) linkages. 4,6-alpha-Glucanotransferases, structure comparisons. The GTFC of Exiguobacterium sibiricum strain 255-15 shows that it has a similar activity as GTFB-like 4,6-alpha-GTs, but, like GH13 family enzymes, lacks a permutated (beta/alpha)8 barrel) [Exiguobacterium sibiricum]; evolution (structure-function relationships of family GH70 glucansucrase and 4,6-alpha-glucanotransferase enzymes, and their evolutionary relationships with family GH13 enzymes, phylogenetic analysis, detailed overview. GH70 subfamilies (GTFB- and GTFC-like) are identified as 4,6-alpha-glucanotransferases (4,6-alpha-GTs) that represent evolutionary intermediates between the family GH13 and classical GH70 enzymes. These enzymes are not active on sucrose, instead, they use alpha(1->4) glucans (i.e. malto-oligosaccharides and starch) as substrates to synthesize other alpha-glucans by introducing linear chains of alpha(1->6) linkages. The GTFB-like 4,6-alpha-GT enzymes show about 50% amino acid sequence identity with GH70 GSs and clearly belong to family GH70. Primary structure analysis reveals that GTFB-like 4,6-alpha-GTs, like GH70 GSs, have the same domain organization in that domains A, B, C and IV are made up from discontinuous N- and C-terminal stretches of the polypeptide chain, structure comparisons) [Limosilactobacillus reuteri]; evolution (structure-function relationships of family GH70 glucansucrase and 4,6-alpha-glucanotransferase enzymes, and their evolutionary relationships with family GH13 enzymes, phylogenetic analysis, detailed overview. GH70 subfamilies (GTFB- and GTFC-like) are identified as 4,6-alpha-glucanotransferases (4,6-alpha-GTs) that represent evolutionary intermediates between the family GH13 and classical GH70 enzymes. These enzymes are not active on sucrose, instead, they use alpha(1->4) glucans (i.e. malto-oligosaccharides and starch) as substrates to synthesize other alpha-glucans by introducing linear chains of alpha(1->6) linkages. The GTFB-like 4,6-alpha-GT enzymes show about 50% amino acid sequence identity with GH70 GSs and clearly belong to family GH70. Primary structure analysis reveals that GTFB-like 4,6-alpha-GTs, like GH70 GSs, have the same domain organization in that domains A, B, C and IV are made up from discontinuous N- and C-terminal stretches of the polypeptide chain, structure comparisons. Except for three from Pediococcus strains, GTFB-like 4,6-alpha-GT enzymes are all found within the genus Lactobacillus) [Lactobacillus sp., Pediococcus sp.]
Cloning: GTFB-like 4,6-alpha-glucanotransferases, phylogenetic analysis, detailed overview [Lactobacillus sp., Limosilactobacillus reuteri, Pediococcus sp.]; GTFC-like 4,6-alpha-glucanotransferases, sequence comparisons and phylogenetic analysis, detailed overview. A Tyr residue in GTFC-like 4,6-alpha-GTs proteins replaces the subsite +1/+2 Trp residue conserved in almost all GH70 GSs (W1065 in GTF180-DELTAN) [Bacillus sp. (in: Bacteria), Exiguobacterium sibiricum, Exiguobacterium sp.]
Names used: 4,6-alpha-GT [Bacillus sp. (in: Bacteria), Lactobacillus sp., Limosilactobacillus reuteri, Pediococcus sp., Exiguobacterium sibiricum, Exiguobacterium sp.]; GtfB [Limosilactobacillus reuteri]; GTFB-like 4,6-alpha-glucanotransferase [Lactobacillus sp., Limosilactobacillus reuteri, Pediococcus sp.]; GTFB-like 4,6-alpha-GT [Lactobacillus sp., Limosilactobacillus reuteri, Pediococcus sp.]; GTFC [Exiguobacterium sibiricum]; GTFC-like 4,6-alpha-glucanotransferase [Bacillus sp. (in: Bacteria), Exiguobacterium sibiricum, Exiguobacterium sp.]; GTFC-like 4,6-alpha-GT [Bacillus sp. (in: Bacteria), Exiguobacterium sibiricum, Exiguobacterium sp.]; GtfML4 [Limosilactobacillus reuteri, Pediococcus sp.]; GtfW [Limosilactobacillus reuteri]

Meng, X.; Gangoiti, J.; de Kok, N.; van Leeuwen, S.S.; Pijning, T.; Dijkhuizen, L. Biochemical characterization of two GH70 family 4,6-alpha-glucanotransferases with distinct product specificity from Lactobacillus aviarius subsp. aviarius DSM 20655 (2018), Food Chem., 253, 236-246 .
Organisms: Ligilactobacillus aviarius, Ligilactobacillus aviarius DSM 20655
Substrates and products: amylopectin + acceptor -> ? (transglycosylation activity) [Ligilactobacillus aviarius]; amylopectin + H2O -> ? (hydrolytic activity) [Ligilactobacillus aviarius, Ligilactobacillus aviarius DSM 20655]; amylose V + acceptor -> ? (transglycosylation activity) [Ligilactobacillus aviarius]; amylose V + H2O -> ? (hydrolytic activity) [Ligilactobacillus aviarius, Ligilactobacillus aviarius DSM 20655]; mutant GtfX-DELTANDELTAC is inactive on sucrose, panose, nigerose, isomaltose, isomaltotriose, maltose, maltotriose, alpha-cyclodextrin, pullulan and dextran, but shows clear hydrolase/transglycosylase activity on malto-oligosaccharides (MOS) of DP4-7, amylose V, starch, and amylopectin. Substrate specificity of mutant GtfX-DELTANDELTAC, 1HNMR analysis product analysis, and structural analysis of polysaccharides generated by GtfX-DELTANDELTAC from amylose V, overview [Ligilactobacillus aviarius, Ligilactobacillus aviarius DSM 20655]; mutant GtfY-DELTANDELTAC is inactive on sucrose, panose, nigerose, isomaltose, isomaltotriose, maltose, maltotriose, alpha-cyclodextrin, pullulan and dextran, but shows clear hydrolase/transglycosylase activity on malto-oligosaccharides (MOS) of DP4-7, amylose V, starch, and amylopectin. Substrate specificity of mutant GtfY-DELTANDELTAC, 1HNMR analysis product analysis, and structural analysis of polysaccharides generated by GtfY-DELTANDELTAC from amylose V, overview [Ligilactobacillus aviarius, Ligilactobacillus aviarius DSM 20655]; starch + acceptor -> ? (transglycosylation activity) [Ligilactobacillus aviarius]; starch + H2O -> ? (hydrolytic activity) [Ligilactobacillus aviarius, Ligilactobacillus aviarius DSM 20655]
Specific activity: 17.9 µmol/min/mg (purified recombinant enzyme mutant GtfX-DELTANDELTAC, pH 4.0, 53°C, substrate 0.125% w/v amylose V) [Ligilactobacillus aviarius]; 19.6 µmol/min/mg (purified recombinant enzyme mutant GtfY-DELTANDELTAC, pH 5.0, 62°C, substrate 0.125% w/v amylose V) [Ligilactobacillus aviarius]
Function: structural modeling of Lactobacillus aviarius subsp. aviarius GtfX, compared to the crystal structure of Lactobacillus reuteri GtfB [Ligilactobacillus aviarius]; structural modeling of Lactobacillus aviarius subsp. aviarius GtfY, compared to the crystal structure of Lactobacillus reuteri GtfB [Ligilactobacillus aviarius]
Variants: construction of deletion mutant GtfX-DELTANDELTAC encoding residues 448-1304, determination of the mutant product specificity, 1HNMR analysis is performed with the product mixtures obtained from MOS DP3-7, amylose V, starch, and amylopectin [Ligilactobacillus aviarius]; construction of deletion mutant GtfY-DELTANDELTAC encoding residues 438-1290, determination of the mutant product specificity, 1HNMR analysis is performed with the product mixtures obtained from MOS DP3-7, amylose V, starch, and amylopectin [Ligilactobacillus aviarius]
Subunits: x * 100000, about, recombinant enzyme mutant GtfX-DELTANDELTAC, SDS-PAGE [Ligilactobacillus aviarius]; x * 100000, about, recombinant enzyme mutant GtfY-DELTANDELTAC, SDS-PAGE [Ligilactobacillus aviarius]
pH optimum: 4 (enzyme mutant GtfX-DELTANDELTAC) [Ligilactobacillus aviarius]; 5 (enzyme mutant GtfY-DELTANDELTAC) [Ligilactobacillus aviarius]
pH range: 2.5-5.5 (enzyme mutant GtfY-DELTANDELTAC shows more than 60% of maximal activity within this pH range) [Ligilactobacillus aviarius]; 3-7 (enzyme mutant GtfX-DELTANDELTAC shows more than 60% of maximal activity within this pH range) [Ligilactobacillus aviarius]
Temperature optimum: 53 °C (enzyme mutant GtfX-DELTANDELTAC) [Ligilactobacillus aviarius]; 62 °C (enzyme mutant GtfY-DELTANDELTAC) [Ligilactobacillus aviarius]
Temperature range: 30-55 °C (enzyme mutant GtfX-DELTANDELTAC shows more than 60% of maximal activity within this temperature range) [Ligilactobacillus aviarius]; 58-73 °C (enzyme mutant GtfY-DELTANDELTAC shows more than 90% of maximal activity within this temperature range) [Ligilactobacillus aviarius]
Cloning: gene gtfX, recombinant expression of His-tagged wild-type and mutant enzymes in Escherichia coli strain BL21(DE3) [Ligilactobacillus aviarius]; gene gtfY, recombinant expression of His-tagged wild-type and mutant enzymes in Escherichia coli strain BL21(DE3) [Ligilactobacillus aviarius]
Purification: recombinant soluble His-tagged wild-type and mutant enzymes from Escherichia coli strain BL21(DE3) by nickel affinity chromatography [Ligilactobacillus aviarius]
Names used: 4,6-alpha-GT [Ligilactobacillus aviarius]; GtfB-like 4,6-alpha-glucanotransferases [Ligilactobacillus aviarius]; GtfX [Ligilactobacillus aviarius]; GtfY [Ligilactobacillus aviarius]

Bai, Y.; Boeger, M.; van der Kaaij, R.M.; Woortman, A.J.; Pijning, T.; van Leeuwen, S.S.; van Bueren, A.L.; Dijkhuizen, L. Lactobacillus reuteri strains convert starch and maltodextrins into homoexopolysaccharides using an extracellular and cell-associated 4,6-alpha-glucanotransferase (2016), J. Agric. Food Chem., 64, 2941-2952 .
Organisms: Limosilactobacillus reuteri, Limosilactobacillus reuteri 121, Limosilactobacillus reuteri LMG 18388, Limosilactobacillus reuteri DSM20016, Limosilactobacillus reuteri ML1, Limosilactobacillus reuteri TMW1.106, no activity in Lactobacillus reuteri strain 180, no activity in Lactobacillus reuteri strain ATCC55730
Protein: A0A0U5F702 [Limosilactobacillus reuteri, Limosilactobacillus reuteri 121, Limosilactobacillus reuteri LMG 18388]
Substrates and products: structure of the IMMP product of 4,6-alpha-GTase (e.g. GtfB) with maltodextrins, overview. NMR analysis of EPS samples produced by the GtfB enzyme in vitro and by Lactobacillus reuteri 121 cells in vivo. Enzyme reaction product analysis [Limosilactobacillus reuteri, Limosilactobacillus reuteri 121, Limosilactobacillus reuteri LMG 18388]; structure of the IMMP product of 4,6-alpha-GTase Gtf106b with maltodextrins, overview. Enzyme reaction product analysis [Limosilactobacillus reuteri, Limosilactobacillus reuteri ML1, Limosilactobacillus reuteri DSM20016, Limosilactobacillus reuteri TMW1.106]; structure of the IMMP product of 4,6-alpha-GTase GtfML4 with maltodextrins, overview. Enzyme reaction product analysis [Limosilactobacillus reuteri, Limosilactobacillus reuteri ML1, Limosilactobacillus reuteri DSM20016, Limosilactobacillus reuteri TMW1.106]; structure of the IMMP product of 4,6-alpha-GTase GtfW with maltodextrins, overview. Enzyme reaction product analysis [Limosilactobacillus reuteri, Limosilactobacillus reuteri ML1, Limosilactobacillus reuteri DSM20016, Limosilactobacillus reuteri TMW1.106]
Function: evolution (the enzyme belongs to the GH70 family) [Limosilactobacillus reuteri]; physiological function (Lactobacillus reuteri strain 121 possesses a 4,6-alpha-glucanotransferase (4,6-alpha-GTase) enzyme. Purified 4,6-alpha-GTase GtfB acts on starches (hydrolysates), cleaving alpha(1->4) linkages and synthesizing alpha(1->6) linkages, yielding isomalto-/maltopolysaccharides (IMMP). Lactobacillus reuteri cells with these extracellular, cell-associated 4,6-alpha-GTases synthesize homoexopolysaccharides (EPS, alpha-glucan) from starches (hydrolysates). NMR, SEC, and enzymatic hydrolysis of EPS synthesized by Lactobacillus reuteri srain 121 cells show that the EPS have similar linkage specificities but generally are much bigger in size than IMMP produced by the GtfB enzyme. 4,6-alpha-GTase enzymes are essential for EPS formation by Lactobacillus reuteri in vivo) [Limosilactobacillus reuteri]; physiological function (Lactobacillus reuteri strain DSM20016 possesses a 4,6-alpha-glucanotransferase (4,6-alpha-GTase) enzyme. Purified 4,6-alpha-GTase Gtf106b acts on starches (hydrolysates), cleaving alpha(1->4) linkages and synthesizing alpha(1->6) linkages, yielding isomalto-/maltopolysaccharides (IMMP). Lactobacillus reuteri cells with extracellular, cell-associated 4,6-alpha-GTases synthesize homoexopolysaccharides (EPS, alpha-glucan) from starches (hydrolysates). 4,6-alpha-GTase enzymes are essential for EPS Fformation by Lactobacillus reuteri in vivo) [Limosilactobacillus reuteri]; physiological function (Lactobacillus reuteri strain DSM20016 possesses a 4,6-alpha-glucanotransferase (4,6-alpha-GTase) enzyme. Purified 4,6-alpha-GTase GtfML4 acts on starches (hydrolysates), cleaving alpha(1->4) linkages and synthesizing alpha(1->6) linkages, yielding isomalto-/maltopolysaccharides (IMMP). Lactobacillus reuteri cells with extracellular, cell-associated 4,6-alpha-GTases synthesize homoexopolysaccharides (EPS, alpha-glucan) from starches (hydrolysates). 4,6-alpha-GTase enzymes are essential for EPS formation by Lactobacillus reuteri in vivo) [Limosilactobacillus reuteri]; physiological function (Lactobacillus reuteri strain DSM20016 possesses a 4,6-alpha-glucanotransferase (4,6-alpha-GTase) enzyme. Purified 4,6-alpha-GTase GtfW acts on starches (hydrolysates), cleaving alpha(1->4) linkages and synthesizing alpha(1->6) linkages, yielding isomalto-/maltopolysaccharides (IMMP). Lactobacillus reuteri cells with extracellular, cell-associated 4,6-alpha-GTases synthesize homoexopolysaccharides (EPS, alpha-glucan) from starches (hydrolysates). 4,6-alpha-GTase enzymes are essential for EPS formation by Lactobacillus reuteri in vivo) [Limosilactobacillus reuteri]
Localisation: extracellular (cell-associated) [Limosilactobacillus reuteri]
Source tissue: culture condition:maltodextrin-grown cell [Limosilactobacillus reuteri]
pH optimum: 5 (assay at) [Limosilactobacillus reuteri]
Temperature optimum: 37 °C (assay at) [Limosilactobacillus reuteri]
Names used: 4,6-alpha-GTase [Limosilactobacillus reuteri]; Gtf106b [Limosilactobacillus reuteri]; GtfB [Limosilactobacillus reuteri]; GtfML4 [Limosilactobacillus reuteri]; GtfW [Limosilactobacillus reuteri]